GSPT2: pathway-derived functional interactions
Reactome functional interaction network. Organism: Homo sapiens.

GSPT2 is acted on by [catalysis] N6AMT1, TRMT112.
GSPT2 is functionally linked, without direction, to [same complex, shared input] CASC3, EIF4A3, EIF4G1, ETF1, FAU, MAGOH, MAGOHB, NCBP1, NCBP2, PABPC1, PPP2CA, PPP2R1A, PPP2R2A, RBM8A, RNPS1, RPL10, RPL10A, RPL11, RPL12, RPL13, RPL13A, RPL14, RPL15, RPL17, RPL18, RPL18A, RPL19, RPL21, RPL22, RPL23, RPL23A, RPL24, RPL26, RPL27, RPL27A, RPL28, RPL29, RPL3, RPL30, RPL31, RPL32, RPL34, RPL35, RPL35A, RPL36, RPL36A, RPL37, RPL37A, RPL38, RPL39, RPL4, RPL41, RPL5, RPL6, RPL7, RPL7A, RPL8, RPL9, RPLP0, RPLP1, RPLP2, RPS10, RPS11, RPS12, RPS13, RPS14, RPS15, RPS15A, RPS16, RPS17, RPS18, RPS19, RPS2, RPS20, RPS21, RPS23, RPS24, RPS25, RPS26, RPS27, RPS27A, RPS28, RPS29, RPS3, RPS3A, RPS4X, RPS4Y1, RPS5, RPS6, RPS7, RPS8, RPS9, RPSA, SMG1, SMG5, SMG6, SMG7, SMG8, SMG9, UBA52, UPF1, UPF2, UPF3A, UPF3B.
GSPT2 is functionally linked, without direction, to [shared input] DCP1A, PNRC2.